# sigA regulon (part 2 of 3)

Organism: Bacillus subtilis 168
Source: SubtiWiki

RNA polymerase major sigma factor SigA

Operon secA-prfB
  - secA (BSU_35300), preprotein translocase subunit (ATPase): sigma factor
  - prfB (BSU_35290), peptide chain release factor 2: sigma factor
Operon menB-menE-menC
  - menB (BSU_30800), naphthoate synthase: sigma factor
- glpD (BSU_09300), glycerol-3-phosphate dehydrogenase (menaquinone 7): sigma factor
- glyA (BSU_36900), serine hydroxymethyltransferase: sigma factor
- ftsY (BSU_15950), signal recognition particle: sigma factor
Operon comEA-comEB-comEC
  - comEA (BSU_25590), membrane DNA receptor: sigma factor
  - comEB (BSU_25580), dCMP deaminase: sigma factor
  - comEC (BSU_25570), DNA channel: sigma factor
- purT (BSU_02230), phosphoribosylglycinamide formyltransferase 2: sigma factor
- yfmG (BSU_07480), unknown: sigma factor
Operon lytA-lytB-lytC
  - lytA (BSU_35640), secretion of major autolysin LytC: sigma factor
  - lytB (BSU_35630), modifier protein of major autolysin LytC: sigma factor
  - lytC (BSU_35620), N-acetylmuramoyl-L-alanine amidase: sigma factor
Operon acsA-ytzK
  - acsA (BSU_29680), acetyl-CoA synthetase): sigma factor
  - ytzK (BSU_29679), unknown: sigma factor
Operon yhxA-glpP
  - yhxA (BSU_09260), unknown: sigma factor
  - glpP (BSU_09270), transcriptional antiterminator: sigma factor
- araE (BSU_33960), L-arabinose permease: sigma factor
Operon kinE-ogt
  - kinE (BSU_13530), two-component sensor kinase: sigma factor
  - ogt (BSU_13540), O6-methylguanine DNA alkyltransferase: sigma factor
Operon ccdA-yneI-yneJ
  - ccdA (BSU_17930), thiol-disulfide oxidoreductase: sigma factor
  - yneI (BSU_17940), two-component response regulator: sigma factor
  - yneJ (BSU_17950), unknown: sigma factor
Operon qcrA-qcrB-qcrC
  - qcrA (BSU_22560), menaquinol:cytochrome c oxidoreductase (iron-sulfur subunit): sigma factor
  - qcrB (BSU_22550), menaquinol:cytochrome c oxidoreductase (cytochrome b subunit): sigma factor
  - qcrC (BSU_22540), menaquinol:cytochrome c oxidoreductase (cytochrome b/c subunit): sigma factor
Operon ylaA-ylaB-ylaC-ylaD
  - ylaA (BSU_14710), unknown: sigma factor
  - ylaB (BSU_14720), unknown: sigma factor
  - ylaC (BSU_14730), RNA polymerase ECF-type sigma factor YlaC: sigma factor
  - ylaD (BSU_14740), anti-Sigma (YlaC): sigma factor
Operon rapC-phrC
  - rapC (BSU_03770), response regulator aspartate phosphatase: sigma factor
  - phrC (BSU_03780), phosphatase (RapC) regulator / competence and sporulation stimulating factor (CSF): sigma factor
Operon mhqN-mhqO-mhqP
  - mhqN (BSU_05480), unknown: sigma factor
Operon snaA-tcyJ-tcyK-tcyL-tcyM-tcyN-cmoO-cmoI-cmoJ-ribR-sndA-ytnM
  - snaA (BSU_29390), sulphur N-acetylase: sigma factor
  - tcyJ (BSU_29380), cystine and cysteinopantetheine ABC transporter (binding protein): sigma factor
  - tcyK (BSU_29370), cystine and cysteinopantetheine ABC transporter (binding protein): sigma factor
  - tcyL (BSU_29360), cystine and cysteinopantetheine ABC transporter (permease): sigma factor
  - tcyM (BSU_29350), cystine and cysteinopantetheine ABC transporter (permease): sigma factor
  - tcyN (BSU_29340), cystine and cysteinopantetheine ABC transporter (ATP-binding protein): sigma factor
  - cmoO (BSU_29330), monooxygenase: sigma factor
  - cmoI (BSU_29320), glutaredoxin: sigma factor
  - cmoJ (BSU_29310), flavin-dependent monooxygenase: sigma factor
  - ribR (BSU_29300), riboflavin kinase with preference for dihydroriboflavin: sigma factor
  - sndA (BSU_29290), N-acetylcysteine deacetylase: sigma factor
  - ytnM (BSU_29280), unknown: sigma factor
Operon citB-yneN
  - citB (BSU_18000), aconitase, trigger enzyme: sigma factor
  - yneN (BSU_18010), unknown: sigma factor
Operon flgB-flgC-fliE-fliF-fliG-fliH-fliI-fliJ-ylxF-fliK-flgD-flgE-swrD-fliL-fliM-fliY-cheY-fliO-fliP-fliQ-fliR-flhB-flhA-flhF-flhG-cheB-cheA-cheW-cheC-cheD-sigD-swrB
  - flgB (BSU_16180), flagellar basal-body rod protein: sigma factor
  - flgC (BSU_16190), flagellar basal-body rod protein: sigma factor
  - fliE (BSU_16200), flagellar hook-basal body protein: sigma factor
  - fliF (BSU_16210), flagellar basal-body M-ring protein: sigma factor
  - fliG (BSU_16220), flagellar C ring protein: sigma factor
  - fliH (BSU_16230), flagellar assembly protein: sigma factor
  - fliI (BSU_16240), flagellar-specific ATPase: sigma factor
  - fliJ (BSU_16250), flagellar protein required for formation of basal body: sigma factor
Operon sboA-sboX-albA-albB-albC-albD-albE-albF-albG
  - sboA (BSU_37350), subtilosin A: sigma factor
  - sboX (BSU_37360), bacteriocin-like product: sigma factor
  - albA (BSU_37370), radical S-adenosylmethionine enzyme: sigma factor
  - albB (BSU_37380), unknown: sigma factor
  - albC (BSU_37390), ABC transporter (ATP-binding protein): sigma factor
  - albD (BSU_37400), ABC transporter (membrane protein): sigma factor
  - albE (BSU_37410), processing protease: sigma factor
  - albF (BSU_37420), unknown: sigma factor
  - albG (BSU_37430), unknown: sigma factor
Operon yidC1-jag
  - yidC1 (BSU_41040), membrane protein translocase: sigma factor
  - jag (BSU_41030), YidC1-associated protein: sigma factor
Operon srfAA-srfAB-comS-srfAC-srfAD
  - srfAA (BSU_03480), surfactin synthetase / competence: sigma factor
  - srfAB (BSU_03490), surfactin synthetase / competence: sigma factor
  - comS (BSU_03500), antiadaptor protein (anti-MecA): sigma factor
  - srfAC (BSU_03510), surfactin synthetase / competence: sigma factor
  - srfAD (BSU_03520), surfactin synthetase / competence: sigma factor
- gabR (BSU_03890), transcription regulator: sigma factor
Operon trmFO-codV-clpQ-clpY-codY
  - trmFO (BSU_16130), tRNA:m(5)U-54 methyltransferase: sigma factor
  - codV (BSU_16140), site-specific integrase/recombinase: sigma factor
  - clpQ (BSU_16150), two-component ATP-dependent protease: sigma factor
  - clpY (BSU_16160), two-component ATP-dependent protease, ATPase subunit: sigma factor
  - codY (BSU_16170), transcriptional pleiotropic repressor: sigma factor
- gabP (BSU_06310), gamma-aminobutyrate permease: sigma factor
- alkA (BSU_01800), DNA-3-methyladenine glycosylase: sigma factor
- cccA (BSU_25190), cytochrome c550: sigma factor
- lysS (BSU_00820), lysyl-tRNA synthetase: sigma factor
- txpA (BSU_26050), toxic peptide: sigma factor
- ohrR (BSU_13150), transcription repressor (MarR family): sigma factor
- gltR (BSU_26670), transcriptional regulator (LysR family): sigma factor
Operon asd-dapG-dapA
  - asd (BSU_16750), aspartate-semialdehyde dehydrogenase: sigma factor
  - dapG (BSU_16760), aspartokinase I (alpha and beta subunits): sigma factor
  - dapA (BSU_16770), dihydrodipicolinate synthase: sigma factor
- bglC (BSU_18130), endo-1,4-beta-glucanase): sigma factor
- ybgB (BSU_02380), unknown: sigma factor
Operon gcaD-prs-ctc
  - gcaD (BSU_00500), bifunctional N-acetylglucosamine-1-phosphate: sigma factor
  - prs (BSU_00510), phosphoribosylpyrophosphate synthetase: sigma factor
  - ctc (BSU_00520), ribosomal protein BL25: sigma factor
Operon yoyC-yojF-bshB2
  - yoyC (BSU_19479), unknown: sigma factor
  - yojF (BSU_19470), unknown: sigma factor
  - bshB2 (BSU_19460), N-acetylglucosamin-malate deacetylase: sigma factor
- zinT (BSU_26830), zinc uptake: sigma factor
Operon lutA-lutB-lutC
  - lutA (BSU_34050), lactate oxidase: sigma factor
  - lutB (BSU_34040), lactate oxidase: sigma factor
  - lutC (BSU_34030), unknown: sigma factor
Operon dppA-dppB-dppC-dppD-dppE
  - dppA (BSU_12920), D-alanyl-aminopeptidase: sigma factor
  - dppB (BSU_12930), dipeptide ABC transporter (permease): sigma factor
  - dppC (BSU_12940), dipeptide ABC transporter (permease): sigma factor
  - dppD (BSU_12950), dipeptide ABC transporter (ATP-binding protein): sigma factor
  - dppE (BSU_12960), dipeptide ABC transporter (dipeptide-binding protein): sigma factor
Operon tagA-tagB
  - tagA (BSU_35750), UDP-N-acetyl-D-mannosamine transferase: sigma factor
  - tagB (BSU_35760), putative CDP-glycerol:glycerol phosphate glycerophosphotransferase: sigma factor
Operon yxbB-yxbA-yxnB-asnH-yxaM
  - asnH (BSU_39920), asparagine synthetase (glutamine-hydrolysing): sigma factor
  - yxaM (BSU_39930), unknown: sigma factor
- aprE (BSU_10300), extracellular alkaline serine protease (subtilisin E): sigma factor
- araR (BSU_33970), transcriptional repressor (GntR family, LacI family): sigma factor
- spo0F (BSU_37130), phosphotransferase of the sporulation initiation phosphorelay: sigma factor
Operon yhcY-yhcZ-yhdA
  - yhcY (BSU_09320), two-component sensor kinase: sigma factor
  - yhcZ (BSU_09330), two-component response regulator: sigma factor
  - yhdA (BSU_09340), NADPH-dependent FMN oxidoreductase: sigma factor
- cadA (BSU_33490), cadmium transporting ATPase: sigma factor
Operon blt-bltD
  - blt (BSU_26590), spermidine-efflux transporter: sigma factor
  - bltD (BSU_26600), spermidine/ spermine acetyltransferase: sigma factor
- abn2 (BSU_39330), endo-1,5-alpha-L-arabinosidase: sigma factor
Operon psdR-psdS-psdA-psdB
  - psdR (BSU_34720), two-component response regulator (OmpR family): sigma factor
  - psdS (BSU_34710), two-component sensor kinase: sigma factor
  - psdA (BSU_34700), ABC transporter (ATP-binding protein): sigma factor
  - psdB (BSU_34690), ABC transporter (permease): sigma factor
- sr1 (BSU_14629), small regulatory RNA, regulatory peptide: sigma factor
Operon dynA-ypbS-ypzF
  - dynA (BSU_22030), dynamin-like protein: sigma factor
  - ypbS (BSU_22020), unknown: sigma factor
  - ypzF (BSU_22019), unknown: sigma factor
Operon ccpA-motP-motS
  - ccpA (BSU_29740), transcriptional regulator (LacI family): sigma factor
  - motP (BSU_29730), motility protein (flagellar motor rotation): sigma factor
  - motS (BSU_29720), motility protein (flagellar motor rotation): sigma factor
- rapD (BSU_36380), response regulator aspartate phosphatase: sigma factor
Operon mtnW-mtnX-mtnB-mtnD
  - mtnW (BSU_13590), 2,3-diketo-5-methylthiopentyl-1-phosphate enolase: sigma factor
  - mtnX (BSU_13600), 2-hydroxy-3-keto-5-methylthiopentenyl-1-phosphate phosphatase: sigma factor
  - mtnB (BSU_13610), methylthioribulose-1-phosphate dehydratase: sigma factor
  - mtnD (BSU_13620), 1,2,-dihydroxy-3-keto-5-methylthiopentene dioxygenase: sigma factor
Operon fadN-fadA-fadE
  - fadN (BSU_32840), 3-hydroxyacyl-CoA dehydrogenase (acetoacetyl-CoA): sigma factor
  - fadA (BSU_32830), acetyl-CoA C-acyltransferase: sigma factor
  - fadE (BSU_32820), acyl-CoA dehydrogenase: sigma factor
Operon narG-narH-narJ-narI
  - narG (BSU_37280), nitrate reductase (alpha subunit): sigma factor
  - narH (BSU_37270), nitrate reductase (beta subunit): sigma factor
  - narJ (BSU_37260), chaperone for the nitrate reductase (protein J): sigma factor
  - narI (BSU_37250), nitrate reductase (gamma subunit): sigma factor
- lcfB (BSU_10270), long-chain fatty-acid-CoA ligase: sigma factor
- clpP (BSU_34540), ATP-dependent Clp protease proteolytic subunit: sigma factor
- pta (BSU_37660), phosphotransacetylase: sigma factor
Operon yfmP-yfmO
  - yfmP (BSU_07390), transcription repressor (MerR family): sigma factor
  - yfmO (BSU_07400), unknown: sigma factor
Operon rplO-secY-adk-map
  - rplO (BSU_01350), ribosomal protein L15 (uL15): sigma factor
  - secY (BSU_01360), preprotein translocase subunit: sigma factor
  - adk (BSU_01370), adenylate kinase: sigma factor
  - map (BSU_01380), methionine aminopeptidase: sigma factor
Operon yojE-yoyC-yojF-bshB2
  - yojE (BSU_19480), unknown: sigma factor
Operon pbpD-yuxK
  - pbpD (BSU_31490), penicillin-binding protein 4: sigma factor
  - yuxK (BSU_31500), unknown: sigma factor
- rapB (BSU_36690), response regulator aspartate phosphatase: sigma factor
- veg (BSU_00440), negative effector of SinR activity: sigma factor
Operon sinI-sinR
  - sinI (BSU_24600), antagonist of SinR: sigma factor
  - sinR (BSU_24610), transcriptional regulator (Xre family): sigma factor
Operon yxaA-yxaB
  - yxaA (BSU_40040), putative glycerate kinase: sigma factor
  - yxaB (BSU_40030), putative exopolysaccaride synthase: sigma factor
Operon yrrT-mtnN-mccA-mccB-yrhC
  - yrrT (BSU_27280), putative AdoMet-dependent methyltransferase: sigma factor
  - mtnN (BSU_27270), methylthioadenosine nucleosidase: sigma factor
  - mccA (BSU_27260), O-acetylserine-thiol-lyase: sigma factor
  - mccB (BSU_27250), cystathionine lyase/  homocysteine gamma-lyase: sigma factor
  - yrhC (BSU_27240), unknown: sigma factor
- bsrG (BSU_21546), hydrophobic class I toxin: sigma factor
- pckA (BSU_30560), phosphoenolpyruvate carboxykinase: sigma factor
Operon resA-resB-resC-resD-resE
  - resA (BSU_23150), extracytoplasmic thioredoxin: sigma factor
  - resB (BSU_23140), part of the ResB-ResC haem translocase: sigma factor
  - resC (BSU_23130), part of the ResB-ResC haem translocase: sigma factor
  - resD (BSU_23120), two-component response regulator (OmpR family): sigma factor
  - resE (BSU_23110), two-component sensor kinase: sigma factor
Operon ywbI-thiM-thiE
  - ywbI (BSU_38310), transcriptional regulator (LysR family): sigma factor
  - thiM (BSU_38300), hydroxyethylthiazole kinase: sigma factor
  - thiE (BSU_38290), thiamine-phosphate pyrophosphorylase: sigma factor
Operon putB-putC-putP
  - putB (BSU_03200), proline dehydrogenase (L-proline, FAD): sigma factor
  - putC (BSU_03210), 1-pyrroline-5-carboxylate dehydrogenase: sigma factor
Operon ypjD-dapB-mgsA-bshB1-bshA-cca-birA
  - ypjD (BSU_22500), putative pyrophosphatase: sigma factor
  - dapB (BSU_22490), dihydrodipicolinate reductase (NADPH): sigma factor
  - mgsA (BSU_22480), methylglyoxal synthase: sigma factor
  - bshB1 (BSU_22470), N-acetylglucosamine-malate deacetylase: sigma factor
  - bshA (BSU_22460), L-malic acid glycosyltransferase: sigma factor
  - cca (BSU_22450), tRNA nucleotidyltransferase: sigma factor
  - birA (BSU_22440), trigger enzyme: sigma factor
Operon sacB-levB
  - sacB (BSU_34450), levansucrase: sigma factor
  - levB (BSU_34460), endolevanase: sigma factor
Operon med-comZ
  - med (BSU_11300), positive regulator of comK: sigma factor
  - comZ (BSU_11310), unknown: sigma factor
Operon proB-proA
  - proB (BSU_13120), glutamate 5-kinase: sigma factor
  - proA (BSU_13130), glutamate-5-semialdehyde dehydrogenase: sigma factor
- htpG (BSU_39820), class III heat-shock protein (molecular chaperone): sigma factor
Operon yqaF-yqdA-yqaG-yqaH-yqaI-yqaJ-yqaK-yqaL-yqaM-yqzO-yqaN
  - yqaF (BSU_26340), unknown: sigma factor
  - yqdA (BSU_26330), unknown: sigma factor
  - yqaG (BSU_26320), unknown: sigma factor
  - yqaH (BSU_26310), antagonist of [a protein]: sigma factor
  - yqaI (BSU_26300), unknown: sigma factor
  - yqaJ (BSU_26290), unknown: sigma factor
  - yqaK (BSU_26280), recombination protein: sigma factor
  - yqaL (BSU_26270), unknown: sigma factor
  - yqaM (BSU_26260), unknown: sigma factor
  - yqzO (BSU_26259), unknown: sigma factor
  - yqaN (BSU_26250), unknown: sigma factor
Operon yaaJ-scr
  - yaaJ (BSU_00180), tRNA specific adenosine deaminase: sigma factor
  - scr (BSU_misc_RNA_2), small cytoplasmic RNA (scRNA, 4.5S RNA): sigma factor
- mtlR (BSU_04160), transcriptional activator, PRD-type: sigma factor
Operon pabB-pabA-pabC-sul-folB-folK-yazB-dusB1-lysS
  - pabB (BSU_00740), para-aminobenzoate synthase (subunit A): sigma factor
  - pabA (BSU_00750), para-aminobenzoate synthase (subunit B)/ anthranilate synthase (subunit II) glutamine amidotransferase (subunit B) and anthranilate synthase (subunit II): sigma factor
  - pabC (BSU_00760), aminodeoxychorismate lyase: sigma factor
  - sul (BSU_00770), dihydropteroate synthase: sigma factor
  - folB (BSU_00780), dihydroneopterin aldolase: sigma factor
  - folK (BSU_00790), 2-amino-4-hydroxy-6-hydroxymethyldihydropteridine diphosphokinase: sigma factor
  - yazB (BSU_00800), unknown: sigma factor
  - yacF (BSU_00810), major tRNA-dihydrouridine synthase B: sigma factor
Operon araA-araB-araD-araL-araM-araN-araP-araQ-abfA
  - araA (BSU_28800), L-arabinose isomerase: sigma factor
  - araB (BSU_28790), L-ribulokinase: sigma factor
  - araD (BSU_28780), L-ribulose-phosphate 4-epimerase: sigma factor
  - araL (BSU_28770), sugar phosphate phosphatase: sigma factor
  - araM (BSU_28760), glycerol-1-phosphate dehydrogenase: sigma factor
  - araN (BSU_28750), α-1,5-arabinooligosaccharide ABC transporter (sugar-binding protein): sigma factor
  - araP (BSU_28740), -1,5-arabinooligosaccharide ABC transporter (integral membrane protein): sigma factor
  - araQ (BSU_28730), -1,5-arabinooligosaccharide ABC transporter (integral membrane protein): sigma factor
  - abfA (BSU_28720), alpha-L-arabinofuranosidase: sigma factor
Operon ycnK-ycnJ-ycnI
  - ycnK (BSU_03960), transcription repressor, DeoR family: sigma factor
  - ycnJ (BSU_03950), copper transporter: sigma factor
  - ycnI (BSU_03940), copper-binding protein: sigma factor
- hmp (BSU_13040), flavohemoglobin: sigma factor
Operon spoIIIE-ymfC
  - spoIIIE (BSU_16800), ATP-dependent dsDNA translocase required for chromosome partition: sigma factor
  - ymfC (BSU_16810), transcriptional regulator (GntR family): sigma factor
- pyrG (BSU_37150), CTP synthase (NH3, glutamine): sigma factor
- arfM (BSU_37290), unknown: sigma factor
Operon lonA-ysxC
  - lonA (BSU_28200), class III heat-shock ATP-dependent protease: sigma factor
  - ysxC (BSU_28190), GTPase: sigma factor
Operon sdhC-sdhA-sdhB
  - sdhC (BSU_28450), succinate dehydrogenase (cytochrome b558 subunit): sigma factor
  - sdhA (BSU_28440), succinate dehydrogenase (flavoprotein subunit): sigma factor
  - sdhB (BSU_28430), succinate dehydrogenase (iron-sulfur protein): sigma factor
- gudB (BSU_22960), glutamate dehydrogenase, trigger enzyme: sigma factor
- manR (BSU_12000), transcriptional activator, PRD-type: sigma factor
Operon dnaA-dnaN
  - dnaA (BSU_00010), replication initiation protein: sigma factor
  - dnaN (BSU_00020), DNA polymerase  III (beta subunit), beta clamp: sigma factor
- cysL (BSU_37650), transcriptional regulator (LysR family): sigma factor
Operon nifS-nadR
  - nifS (BSU_27880), cysteine desulfurase: sigma factor
  - nadR (BSU_27890), transcriptional repressor: sigma factor
Operon wapA-wapI
  - wapA (BSU_39230), cell wall-associated protein precursor: sigma factor
  - wapI (BSU_39220), immunity protein: sigma factor
- rpoE (BSU_37160), RNA polymerase delta subunit: sigma factor
Operon ureA-ureB-ureC
  - ureA (BSU_36660), urease (gamma subunit): sigma factor
  - ureB (BSU_36650), urease (beta subunit): sigma factor
  - ureC (BSU_36640), urease (alpha subunit): sigma factor
Operon folE-mtrB
  - folE (BSU_22780), GTP cyclohydrolase IA: sigma factor
  - mtrB (BSU_22770), tryptophan operon RNA-binding attenuation protein (TRAP): sigma factor
Operon odhA-odhB
  - odhA (BSU_19370), 2-oxoglutarate dehydrogenase (E1 subunit): sigma factor
  - odhB (BSU_19360), 2-oxoglutarate dehydrogenase complex: sigma factor
Operon liaI-liaH
  - liaI (BSU_33130), membrane anchor for LiaH: sigma factor
  - liaH (BSU_33120), accessory subunit of the TatAY-TatCY protein secretion complex: sigma factor
- cspB (BSU_09100), major cold-shock protein: sigma factor
- braB (BSU_29600), branched-chain amino acid transporter: sigma factor
Operon kinC-ykqA-ktrC
  - kinC (BSU_14490), two-component sensor kinase: sigma factor
  - ykqA (BSU_14500), unknown: sigma factor
  - ktrC (BSU_14510), glutamate-controlled potassium channel KtrC-KtrD, peripheric membrane component: sigma factor
Operon nrgA-nrgB
  - nrgA (BSU_36510), ammonium transporter: sigma factor
  - nrgB (BSU_36520), nitrogen-regulated PII protein: sigma factor
Operon fabHA-fabF
  - fabHA (BSU_11330), beta-ketoacyl-acyl carrier protein synthase III: sigma factor
  - fabF (BSU_11340), beta-ketoacyl-acyl carrier protein synthase II: sigma factor
Operon bglP-bglH-yxiE
  - bglP (BSU_39270), beta-glucoside permease of the phosphotransferase system: sigma factor
  - bglH (BSU_39260), phospho-beta-glucosidase: sigma factor
  - yxiE (BSU_39250), unknown: sigma factor
Operon phoP-phoR
  - phoP (BSU_29110), two-component response regulator (OmpR family): sigma factor
  - phoR (BSU_29100), two-component sensor kinase: sigma factor
Operon bmr-bmrR
  - bmr (BSU_24010), multidrug-efflux transporter: sigma factor
  - bmrR (BSU_24020), transcriptional activator (MerR family): sigma factor
Operon gbsA-gbsB
  - gbsA (BSU_31060), glycine betaine-aldehyde dehydrogenase: sigma factor
  - gbsB (BSU_31050), choline dehydrogenase (FAD-dependent): sigma factor
- yocH (BSU_19210), peptidoglycan hydrolase: sigma factor
Operon speE-speB
  - speE (BSU_37500), spermidine synthase: sigma factor
  - speB (BSU_37490), N1-aminopropylagmatinase: sigma factor
Operon rpsJ-rplC-rplD-rplW-rplB-rpsS-rplV-rpsC-rplP-rpmC-rpsQ-rplN-rplX-rplE-rpsN-rpsH-rplF-rplR-rpsE-rpmD-rplO-secY-adk-map-oapB-infA-rpmJ-rpsM-rpsK-S56-rpoA-rplQ
  - rpsJ (BSU_01150), ribosomal protein S10 (uS10): sigma factor
  - rplC (BSU_01160), ribosomal protein L3 (uL3): sigma factor
  - rplD (BSU_01170), ribosomal protein L4 (uL4): sigma factor
  - rplW (BSU_01180), ribosomal protein L23 (uL23): sigma factor
  - rplB (BSU_01190), ribosomal protein L2 (uL2): sigma factor
  - rpsS (BSU_01200), ribosomal protein S19 (uS19): sigma factor
  - rplV (BSU_01210), ribosomal protein L22 (uL22): sigma factor
  - rpsC (BSU_01220), ribosomal protein S3 (uS3): sigma factor
  - rplP (BSU_01230), ribosomal protein L16: sigma factor
  - rpmC (BSU_01240), ribosomal protein L29 (uL29): sigma factor
  - rpsQ (BSU_01250), ribosomal protein S17 (uS17): sigma factor
  - rplN (BSU_01260), ribosomal protein L14 (uL14): sigma factor
  - rplX (BSU_01270), ribosomal protein L24 (uL24): sigma factor
  - rplE (BSU_01280), ribosomal protein L5 (uL5): sigma factor
  - rpsN (BSU_01290), ribosomal protein S14 (uS14): sigma factor
  - rpsH (BSU_01300), ribosomal protein S8 (uS8): sigma factor
  - rplF (BSU_01310), ribosomal protein L6 (uL6): sigma factor
  - rplR (BSU_01320), ribosomal protein L18 (uL18): sigma factor
  - rpsE (BSU_01330), ribosomal protein S5 (uS5): sigma factor
  - rpmD (BSU_01340), ribosomal protein L30 (uL30): sigma factor
  - oapB, unknown: sigma factor
  - infA (BSU_01390), initiation factor IF-1: sigma factor
  - rpmJ (BSU_01400), ribosomal protein L36 (bL36): sigma factor
  - rpsM (BSU_01410), ribosomal protein S13 (uS13): sigma factor
  - rpsK (BSU_01420), ribosomal protein S11 (uS11): sigma factor
  - S56 (new_148755_148930), intergenic region: sigma factor
  - rpoA (BSU_01430), RNA polymerase alpha subunit: sigma factor
  - rplQ (BSU_01440), ribosomal protein L17 (bL17): sigma factor
- fur (BSU_23520), transcriptional repressor Fur family: sigma factor
Operon nahA-yvcJ-glmR-whiA-crh-yvcN
  - nahA (BSU_34780), RNA pyrophosphohydrolase: sigma factor
  - yvcJ (BSU_34770), GTPase: sigma factor
  - glmR (BSU_34760), activator of [a protein] activity: sigma factor
  - whiA (BSU_34750), SW.1.1.8 protein: sigma factor
  - crh (BSU_34740), carbon-flux regulating HPr: sigma factor
  - yvcN (BSU_34730), unknown: sigma factor
Operon ilvB-ilvH-ilvC-leuA-leuB-leuC-leuD
  - ilvB (BSU_28310), acetolactate synthase (large subunit): sigma factor
  - ilvH (BSU_28300), acetolactate synthase (small subunit): sigma factor
  - ilvC (BSU_28290), ketol-acid reductoisomerase (2-acetolactate, ketopantoate): sigma factor
  - leuA (BSU_28280), 2-isopropylmalate synthase: sigma factor
  - leuB (BSU_28270), 3-isopropylmalate dehydrogenase: sigma factor
  - leuC (BSU_28260), 3-isopropylmalate dehydratase (large subunit): sigma factor
  - leuD (BSU_28250), 3-isopropylmalate dehydratase (small subunit): sigma factor
- mecA (BSU_11520), adaptor protein: sigma factor
Operon ahpC-ahpF
  - ahpC (BSU_40090), alkyl hydroperoxide reductase (small subunit): sigma factor
  - ahpF (BSU_40100), alkyl hydroperoxide reductase (large subunit) / NADH dehydrogenase: sigma factor
Operon ssuB-ssuA-ssuC-ssuD-ygaN
  - ssuB (BSU_08830), aliphatic sulfonate ABC transporter (ATP-binding protein): sigma factor
  - ssuA (BSU_08840), aliphatic sulfonate ABC transporter (binding lipoprotein): sigma factor
  - ssuC (BSU_08850), aliphatic sulfonate ABC transporter (permease): sigma factor
  - ssuD (BSU_08860), aliphatic sulfonate monooxygenase: sigma factor
  - ygaN (BSU_08870), unknown: sigma factor
Operon sacP-sacA-ywdA
  - sacP (BSU_38050), sucrose-specific PTS permease, EIIBC component: sigma factor
  - sacA (BSU_38040), phosphosucrase: sigma factor
  - ywdA (BSU_38030), unknown: sigma factor
Operon rbsR-rbsK-rbsD-rbsA-rbsC-rbsB
  - rbsR (BSU_35910), transcriptional repressor (LacI family): sigma factor
  - rbsK (BSU_35920), ribokinase: sigma factor
  - rbsD (BSU_35930), ribose ABC transporter (membrane protein): sigma factor
  - rbsA (BSU_35940), ribose ABC transporter (ATP-binding protein): sigma factor
  - rbsC (BSU_35950), ribose ABC transporter (permease): sigma factor
  - rbsB (BSU_35960), ribose ABC transporter (binding protein): sigma factor
- pucH (BSU_32410), allantoinase: sigma factor
- ispA (BSU_13190), intracellular serine protease: sigma factor
Operon ptsH-ptsI
  - ptsH (BSU_13900), histidine-containing phosphocarrier protein HPr of the PTS: sigma factor
  - ptsI (BSU_13910), phosphotransferase system (PTS) enzyme I: sigma factor
Operon treP-treA-treR
  - treP (BSU_07800), trehalose-specific PTS permease, EIIBC component: sigma factor
  - treA (BSU_07810), phospho-alpha-glucosidase: sigma factor
  - treR (BSU_07820), transcription repressor (GntR family): sigma factor
Operon fadF-acdA-rpoE
  - fadF (BSU_37180), unknown: sigma factor
  - acdA (BSU_37170), acyl-CoA dehydrogenase: sigma factor
Operon fabL-sspE
  - fabL (BSU_08650), enoyl-acyl carrier protein reductase: sigma factor
  - sspE (BSU_08660), small acid-soluble spore protein (major gamma-type SASP): sigma factor
Operon sdpR-sdpI
  - sdpR (BSU_33790), transcriptional regulator (ArsR family): sigma factor
  - sdpI (BSU_33780), immunity protein: sigma factor
- ascR (BSU_29400), alkyl-sulphur catabolism regulator, transcriptional activator (LysR family): sigma factor
- ezrA (BSU_29610), [a protein]-interacting protein, member of the divisome: sigma factor
- galE (BSU_38860), UDP glucose 4-epimerase: sigma factor
Operon tetL-tetB
  - tetL (BSU_40780), tetracycline resistance leader peptide: sigma factor
  - tetB (BSU_40770), metal-tetracycline/H+ antiporter: sigma factor
- ppiB (BSU_23360), peptidyl-prolyl isomerase: sigma factor
Operon uxaC-yjmB-yjmC-yjmD-uxuA-yjmF-exuT-exuR-uxaB-uxaA
  - uxaC (BSU_12300), glucuronate isomerase (D-glucuronate, D-galacturonate): sigma factor
  - yjmB (BSU_12310), unknown: sigma factor
Operon fapR-plsX-fabD-fabG-acpA
  - fapR (BSU_15880), transcriptional repressor: sigma factor
  - plsX (BSU_15890), acyl-acyl carrier protein (ACP):phosphate acyltransferase: sigma factor
  - fabD (BSU_15900), malonyl CoA-acyl carrier protein transacylase: sigma factor
  - fabG (BSU_15910), beta-ketoacyl-acyl carrier protein reductase: sigma factor
Operon tagD-tagE-tagF-tagG-tagH
  - tagD (BSU_35740), glycerol-3-phosphate cytidylyltransferase: sigma factor
  - tagE (BSU_35730), UDP-glucose:polyglycerol phosphate glucosyltransferase: sigma factor
  - tagF (BSU_35720), CDP-glycerol:polyglycerol phosphate glycero-phosphotransferase: sigma factor
  - tagG (BSU_35710), ABC transporter for teichoic acid translocation (permease): sigma factor
  - tagH (BSU_35700), ABC transporter for teichoic acid translocation (ATP-binding protein): sigma factor
Operon valS-folC
  - valS (BSU_28090), valyl-tRNA synthetase: sigma factor
  - folC (BSU_28080), folyl-polyglutamate synthetase: sigma factor
Operon ylxS-nusA-rnpM-rplGA-infB-ylxP-rbfA
  - ylxS (BSU_16590), unknown: sigma factor
  - nusA (BSU_16600), transcription termination factor: sigma factor
  - rnpM (BSU_16610), modulator of RNase P: sigma factor
  - rplGA (BSU_16620), unknown: sigma factor
  - infB (BSU_16630), initiation factor IF-2: sigma factor
  - ylxP (BSU_16640), unknown: sigma factor
  - rbfA (BSU_16650), ribosome-binding factor A: sigma factor
Operon feuA-feuB-feuC-ybbA
  - feuA (BSU_01630), ABC transporter for the siderophores Fe-enterobactin and Fe-bacillibactin (binding protein) 28283524: sigma factor
  - feuB (BSU_01620), ABC transporter for the siderophores Fe-enterobactin and Fe-bacillibactin (integral membrane protein): sigma factor
  - feuC (BSU_01610), ABC transporter for the siderophores Fe-enterobactin and Fe-bacillibactin (integral membrane protein): sigma factor
  - ybbA (BSU_01600), enterobactin esterase 28283524: sigma factor
Operon ywzB-spoIIT-murAA
  - ywzB (BSU_36780), unknown: sigma factor
  - spoIIT (BSU_36770), co-activator (with SpoIIR) for triggering SpoIIGA-dependent processing of SigE: sigma factor
  - murAA (BSU_36760), UDP-N-acetylglucosamine 1-carboxyvinyltransferase: sigma factor

Regulator gene: RNA polymerase major sigma-43 factor (sigma-A)
Function: transcription
Locus: BSU_25200
